Reaction: carotenoid psi-end group lyase (decyclizing)
KEGG reaction R07840

## Equation
delta-Carotene <=> epsilon-Carotene

## Compounds
  delta-Carotene (C08586, C40H56)
  epsilon-Carotene (C16276, C40H56)

## Substrate-product pairs
  delta-Carotene / epsilon-Carotene (RC01612)

## Pathways
  Carotenoid biosynthesis (map00906)
  Metabolic pathways (map01100)
  Biosynthesis of secondary metabolites (map01110)

## Enzymes
  lycopene epsilon-cyclase (EC 5.5.1.18)

## Orthologs
  lycopene epsilon-cyclase (lcyE, crtL2, K06444): Arabidopsis LUT2

## Cross-references
  RHEA: 53131
